Text mining of the figure suggests these Homo sapiens genes: MED12, MED6, KIF27, GLI3, CDK8, NR2E1, MED1, STK36, SUFU, GAS1, MED23, SAP18, KIF7, GLI2, SKI, CREBBP, SDC2, YWHAE, SMAD1, GLI1, SIN3A, DYRK1A, CTNNB1, CDON, BOC, DHH, SHH, ARRB2, HHIP, SMO, PTCH1, PTCH2, IHH

Caption: The red diamond denotes EBV proteins and the green circle denotes human proteins. The red dot line denotes the predicted EBV-human PPI and the blue dot line denotes the known interaction in Hedgehog signaling pathway. For the sake of clarity, only the Epstein-Barr virus targeted signaling components of Hedgehog signaling pathway are illustrated.
Paper: Computational discovery of Epstein-Barr virus targeted human genes and signalling pathways. Suyu Mei, et al. Sci Rep. 2016;6:30612. PMC4965740, Figure 9
Pathway figure: Computational discovery of Epstein-Barr virus targeted human genes and signalling pathways
